Organism: Schizosaccharomyces pombe (strain 972 / ATCC 24843) (Fission yeast)

Sub-pathway: L-serine from 3-phospho-D-glycerate
Step 1 of 3: Putative D-3-phosphoglycerate dehydrogenase, gene SPCC364.07, UniProt P87228, EC 1.1.1.95, 1.1.1.399
  (2R)-3-phosphoglycerate + NAD(+) = 3-phosphooxypyruvate + NADH + H(+) [RHEA:12641]
  (R)-2-hydroxyglutarate + NAD(+) = 2-oxoglutarate + NADH + H(+) [RHEA:49612]
Step 2 of 3: Putative phosphoserine aminotransferase, gene SPAC1F12.07, UniProt Q10349, EC 2.6.1.52
  O-phospho-L-serine + 2-oxoglutarate = 3-phosphooxypyruvate + L-glutamate [RHEA:14329]
  4-(phosphooxy)-L-threonine + 2-oxoglutarate = (R)-3-hydroxy-2-oxo-4-phosphooxybutanoate + L-glutamate [RHEA:16573]
  Cofactors: pyridoxal 5'-phosphate
Step 3 of 3: Probable phosphoserine phosphatase, gene SPBC3H7.07c, UniProt O74382, EC 3.1.3.3
  O-phospho-L-serine + H2O = L-serine + phosphate [RHEA:21208]
  O-phospho-D-serine + H2O = D-serine + phosphate [RHEA:24873]
  Cofactors: Mg(2+)

Pathway: L-serine biosynthesis (amino-acid biosynthesis) in Schizosaccharomyces pombe (strain 972 / ATCC 24843) (Fission yeast).
